WP4688 (SBML model, repository BiGCAT-UM/imd-pathway-curation)
Converted automatically from a diagram. The converter did not recognize some arrows, so a reaction below may stand for an inhibition or another kind of link.

This pathway shows disorders related to serine metabolism. Disorders resulting from an enzyme defect are highlighted in pink. This pathway was inspired by Chapter 5 (ed. 4) from the book of Blau (ISBN 3642403360 (978-3642403361)), Fig. 5.2.
[LINE:idb2212a31] Invalid interaction type. [STIMULATION:id67ddf5b5] Invalid interaction type. [LINE:id3dd7e102] Invalid interaction type. [LINE:ide610e820] Invalid interaction type. [LINE:idc945aee8] Invalid interaction type. [STIMULATION:id4acd55cd] Invalid interaction type. [ARROW:ca7ec] Invalid interaction type as an input to reaction. [ARROW:e2f11] Invalid interaction type as an input to reaction. [ARROW:e5ce0] Invalid interaction type "ARROW" as an output from reaction. [ARROW:ec62a] Invalid interaction type "ARROW" as an output from reaction. [Label:e70bc] Label cannot be part of reaction. Tranforming to Unknown [Label:f2361] Label cannot be part of reaction. Tranforming to Unknown [Label:b15d1] Label cannot be part of reaction. Tranforming to Unknown [BiopaxReference:fce] Publication type is not supported. [BiopaxReference:fce] Publication type is not supported.

Compartments: Protein (size 1); default (size 1)

Species
- D-Glyceraldehyde 3-phosphate: symbol species_0; in default; initial 0; CHEBI:29052
- glycolysis: symbol species_1; in default; initial 0
- H+: symbol species_2; in default; initial 0; CHEBI:15378
- Phosphatidylserine: symbol species_3; in default; initial 0; CHEBI:18303
- 3-Phosphoglycerate dehydrogenase deficiency: symbol species_4; in default; initial 0
- DHFR: symbol species_5; in default; initial 0; UniProt P00374 DHFR
- PSAT1: symbol species_6; in default; initial 0; UniProt Q9Y617 PSAT1
- Methylene-THF: symbol species_7; in default; initial 0; CHEBI:15636
- Mg2+: symbol species_8; in default; initial 0; CHEBI:18420
- NADH: symbol species_9; in default; initial 0; CHEBI:57945
- 3-Phosphohydroxypyruvate: symbol species_10; in default; initial 0; CHEBI:18110
- TYMS: symbol species_11; in default; initial 0; UniProt P04818 TYMS
- D-serine: symbol species_12; in default; initial 0; CHEBI:35247
- PLP: symbol species_13; in default; initial 0; CHEBI:18405
- Pi: symbol species_14; in default; initial 0; CHEBI:43474
- SR: symbol species_15; in default; initial 0; UniProt Q9GZT4 SRR. Serine racemase
- H2O: symbol species_16; in default; initial 0; CHEBI:15377
- sphingolipids: symbol species_17; in default; initial 0; CHEBI:26739
- THF: symbol species_18; in default; initial 0; CHEBI:57453
- DHF: symbol species_19; in default; initial 0; CHEBI:57451. aka 7,8-dihydrofolate
- dUMP: symbol species_20; in default; initial 0; CHEBI:246422
- NAD+: symbol species_21; in default; initial 0; CHEBI:15846
- (2R)-3-phosphoglycerate: symbol species_22; in default; initial 0; CHEBI:58272
- Phosphoserine phosphatase deficiency: symbol species_23; in default; initial 0
- PHGDH: symbol species_24; in default; initial 0; UniProt O43175 PHGDH
- SHMT1: symbol species_25; in default; initial 0; UniProt P34896 SHMT1. serine hydroxymethyltransferase 1, cytosolic
- glucose: symbol species_26; in default; initial 0; CHEBI:17234
- 2-Ketoglutarate: symbol species_27; in default; initial 0; CHEBI:16810
- pyruvate: symbol species_28; in default; initial 0; CHEBI:15361
- Phosphoserube aminotransferase deficiency: symbol species_29; in default; initial 0
- PSPH: symbol species_30; in default; initial 0; UniProt P78330 PSPH
- Glycine: symbol species_31; in default; initial 0; CHEBI:57305
- glutamate: symbol species_32; in default; initial 0; CHEBI:29985
- dTMP: symbol species_33; in default; initial 0; CHEBI:63528
- 3-Phosphoserine: symbol species_34; in default; initial 0; CHEBI:57524
- ceramides: symbol species_35; in default; initial 0; CHEBI:17761
- eba20: symbol species_36; in default; initial 0
- L-serine: symbol species_37; in default; initial 0; CHEBI:33384
- SHMT2: symbol species_38; in default; initial 0; UniProt P34897 SHMT2. serine hydroxymethyltransferase 2; mitochondrial
- d5410: symbol species_39; in default; initial 0

Reactions
1. idb2212a31: glycolysis <=> D-Glyceraldehyde 3-phosphate
2. id27325dce (biochemical reaction): D-Glyceraldehyde 3-phosphate => 3-Phosphohydroxypyruvate
   catalyst: PHGDH
   modifier: 3-Phosphoglycerate dehydrogenase deficiency
   Interaction only depicted in Blau book.
3. id1c910ae (biochemical reaction): L-serine => d5410
4. id3dd7e102: D-Glyceraldehyde 3-phosphate <=> glycolysis
5. id67ddf5b5: PLP => PSAT1
6. id2c0a3d6e (biochemical reaction): L-serine + THF => Glycine + Methylene-THF
   catalysts: SHMT1, SHMT2
   rhea 15483
7. idc945aee8: glucose <=> glycolysis
8. id4acd55cd: Mg2+ => PSPH
9. c437d (biochemical reaction): (2R)-3-phosphoglycerate + NAD+ => 3-Phosphohydroxypyruvate + eba20
   catalyst: PHGDH
   modifier: 3-Phosphoglycerate dehydrogenase deficiency
   rhea 12642, PMID 25406093
   "PHDGH catalyzes the first reaction of de novo serine biosynthesis, producing 3-phosphohydroxypyruvate by NAD+-coupled oxidation of 3-phosphoglycerate (3PG). The PHGDH reaction is reversible and, under standard conditions, thermodynamically favors the direction from 3-phosphohydroxypyruvate to 3PG. In cells engaged in serine synthesis, the reaction is driven toward 3-phosphohydroxypyruvate due to its consumption by downstream pathway steps." [PMID:25406093]
10. id22d8d37b (biochemical reaction): 3-Phosphohydroxypyruvate + glutamate => 3-Phosphoserine + 2-Ketoglutarate + Phosphoserube aminotransferase deficiency
   catalyst: PSAT1
   rhea 14331
11. id5fdf0f2d (biochemical reaction): dUMP + Methylene-THF => dTMP + DHF
   catalyst: TYMS
   rhea 12105
12. id14d9d510 (biochemical reaction): L-serine => D-serine
   catalyst: SR
   rhea 10981, PMID 15536068
13. idfd1c93ba (biochemical reaction): 3-Phosphoserine + H2O => L-serine + Phosphoserine phosphatase deficiency + Pi
   catalyst: PSPH
   rhea 21209
14. id3de9d993 (biochemical reaction): DHF => THF
   catalyst: DHFR
   rhea 15011
15. ide610e820: glycolysis <=> pyruvate